SIRTl/PGC-1A (FNDC5) pathway
Cognitive Decline, Dementia, Alzheimer’s Disease and Presbycusis: Examination of the Possible Molecular Mechanism. Yilin Shen, et al. Front Neurosci. 2018;12:394. PMC6002513, FIGURE 3

SIRTl/PGC-1α (FNDC5) pathway. Reduced expression of SIRT1- PGC-1α caused by many factors may impair the synthesis and respiratory function of mitochondria, thereby causing neuronal degeneration and cell apoptosis, thus leading to presbycusis. At the same time, reduced expression of SIRT1- PGC-lα in the brain can cause increased production of Aβ and reduced production of BDNF and thus contribute to the incidence of dementia. Therefore, SIRT1/PGC-lα (FNDC5) may be a possible drug target to prevent patients with ARHL from developing AD.

Text mining of the figure suggests these Homo sapiens genes: FNDC5, BDNF, APP
